Kinetic measurements of one enzymatic reaction
Rattus norvegicus: 3(or 17)beta-hydroxysteroid dehydrogenase (EC 1.1.1.51), Akr1c12 (Q2MHD9). Source: Molecular cloning of a novel type of rat cytoplasmic 17beta-hydroxysteroid dehydrogenase distinct from the type 5 isozyme (PMID 16788056).
  - forward direction; tissue liver; rate law Michaelis-Menten; recombinant; pH 7.4, 25 °C; Km(beta-3-Hydroxyhexobarbital) 0.00118 M, kcat/Km(beta-3-Hydroxyhexobarbital) 100 M^-1 s^-1, concentration(NAD+) 0.001 M, kcat 0.12 s^-1

Reaction: NAD+ + beta-3-Hydroxyhexobarbital <-> NADH + H+ + 3-Oxohexobarbital (SABIO-RK)